# zetomipzomib
Type: synthetic organic

Targets:
proteasome 20S subunit beta 2 [PSMB2] (inhibitor, inhibition; pIC50 6.2; human; PMID 30380863)
proteasome 20S subunit beta 5 [PSMB5] (inhibitor, inhibition; pIC50 6.2; human; PMID 30380863)
proteasome 20S subunit beta 8 [Psmb8] (inhibitor, inhibition; pIC50 7.2; mouse; PMID 30380863)
proteasome 20S subunit beta 8 [PSMB8] (inhibitor, inhibition; pIC50 7.4; human; PMID 30380863)
proteasome 20S subunit beta 9 [PSMB9] (inhibitor, inhibition; pIC50 6.9; human; PMID 30380863)
proteasome 20S subunit beta 9 [Psmb9] (inhibitor, inhibition; pIC50 6.8; mouse; PMID 30380863)